Alkylation, Protein
Key event 244, AOP-Wiki

Level of organisation: Molecular
Cell type: eukaryotic cell
Component: process protein alkylation (GO:0008213), action increased
Downstream events: Increase, Cell injury/death; Increase, Mitochondrial dysfunction
Taxa (evidence): human (high), Rattus norvegicus (high), mouse (high)

Part of:
- Protein Alkylation leading to Liver Fibrosis (AOP 38, as molecular initiating event)
- Renal protein alkylation leading to kidney toxicity (AOP 258, as molecular initiating event)

How it works:
Alkylation is the transfer of an alkyl group from one molecule to another. The alkyl group may be transferred as an alkyl carbocation, a free radical, a carbanion or a carbene (or their equivalents). Protein alkylation is the addition of an alkyl group to a protein amino acid. An alkyl group is any group derived from an alkane by removal of one hydrogen atom.
Alkylating agents are highly reactive chemicals that introduce alkyl groups into biologically active molecules and thereby prevent their proper functioning. Alkylating agents are classified according to their nucleophilic or electrophilic character. Nucleophilic alkylating agents deliver the equivalent of an alkyl anion (carbanion). These compounds typically can add to an electron-deficient carbon atom such as at a carbonyl group. Electrophilic alkylating agents deliver the equivalent of an alkyl cation. Alkyl halides can also react directly with amines to form C-N bonds; the same holds true for other nucleophiles such as alcohols, carboxylic acids, thiols, etc. Alkylation with only one carbon is termed methylation. [1] [2]
Covalent protein alkylation by reactive electrophiles was identified as a key triggering event in chemical toxicity over 40 years ago and these reactions remain a major cause of chemical-induced toxicity. Interestingly, some chemical molecules produce significant protein covalent binding without causing toxicity, which suggests that only a critical subset of protein alkylation events contributes to injury.
The study by Codreanu et al. (2014) describes an inventory of electrophile- mediated protein damage in intact cells and suggests that non-toxic covalent binding may largely be survivable damage to cytoskeletal components, whereas toxic covalent binding produces lethal injury by targeting protein synthesis and catabolism and possibly mitochondrial electron transport. [3]
[4] [5]
[6]
[7]

How it is measured or detected:
HPLC-ESI-MS/MS analysis
High Performance Liquid Chromatography – electrospray tandem mass spectrometry (HPLC-ESI-MS/MS) is the most popular MS technique. It combines the separation ability of HPLC along with the sensitivity and specificity of detection from MS. One of the advantages of HPLC-MS is that it allows samples to be rapidly desalted online, so no sample preparation is required unlike samples for GC-MS. Electrospray ionisation can produce singly or multiply charged ions. Typically high molecular weight compounds have multiple charges i.e. peptides and proteins. This technique is particularly suited to analysing polar molecules of mass <2000 Dalton and requires no prior derivatisation in most applications.
[8] [3] [9]
MALDI-TOF/MS (Matrix Assisted Laser Desorption/Ionization Time of Flight Mass Spectrometry)
Matrix-assisted laser desorption/ionization (MALDI) is a soft ionization technique used in mass spectrometry, allowing the analysis of biomolecules (biopolymers such as DNA, proteins, peptides and sugars) and large organic molecules (such as polymers, dendrimers and other macromolecules), which tend to be fragile and fragment when ionized by more conventional ionization methods. MALDI methodology is a three-step process. First, the sample is mixed with a suitable matrix material and applied to a metal plate. Second, a pulsed laser irradiates the sample, triggering ablation and desorption of the sample and matrix material. Finally, the analyte molecules are ionized by being protonated or deprotonated in the hot plume of ablated gases, and can then be accelerated into whichever mass spectrometer is used to analyse them. [10]

Taxonomic applicability:
Human, rat and mouse [11]

References:
- ↑ The European Bioinformatics Institute http://www.ebi.ac.uk/QuickGO/GTerm?id=GO:0008213 (accessed on 20 January 2016).
- ↑ NLM, Medical Subject Headings, National Library of Medicine, http://www.nlm.nih.gov/cgi/mesh/2011/MB_cgi?mode=&term=Alkylating+agents (accessed on 20 January 2016).
- ↑ 3.0 3.1 3.2 Codreanu, S.G. et al. (2014), Alkylation damage by lipid electrophiles targets functional protein systems, Molecular & Cellular Proteomics, vol. 13, no. 3, pp.849–859.
- ↑ Grattagliano, I. et al. (2009), Biochemical mechanisms in drug-induced liver injury: certainties and doubts, World J Gastroenterol, vol. 15, no. 39, pp. 4865-4876.
- ↑ Livertox http://livertox.nlm.nih.gov/AlkylatingAgents.htm
- ↑ 6.0 6.1 Kehrer, J.P. and S. Biswal (2000), The Molecular Effects of Acrolein, Toxicol. Sciences,vol.57,pp.6-15.
- ↑ Schopfer, F.J., C. Cipollina and B.A. Freeman (2011), Formation and Signaling Actions of Electrophilic Lipids, Chem Rev, vol. 111, no. 10,pp.5997–6021.
- ↑ Zhang F et al. (2005), Differential adduction of proteins vs. deoxynucleosides by methyl methanesulfonate and 1-methyl-1-nitrosourea in vitro, Mass Spectrom, vol 19, no. 4, pp. 438–448.
- ↑ Gundry, R.L. et al. (2009), Preparation of proteins and peptides for mass spectrometry analysis in a bottom-up proteomics workflow, Curr Protoc Mol Biol, chapter 10, section VI, unit 10.25, pp. 1-23.
- ↑ Kislinger, T. et al. (2005), Analysis of protein glycation products by MALDI-TOF/MS, Ann N Y Acad Sci, vol. 1043, pp. 249-259.
- ↑ 11.0 11.1 EPA Toxicological review of Carbon Tetrachloride (CAS No. 56-23-5). March 2010 EPA/635/R-08/005F available at: http://cfpub.epa.gov/ncea/iris/iris_documents/documents/toxreviews/0020tr.pdf (accessed 24.10.2015)
- ↑ Auerbach, S.S. et al. (2008), A comparative 90 day toxicity study of allyl acetate, allyl alcohol and acrolein, Toxicology, Vol. 253, No.1-3, pp.79–88.
- ↑ Huang, L. et al. (2008), Genes related to apoptosis predict necrosis of the liver as a phenotype observed in rats exposed to a compendium of hepatotoxicants, BMC Genomics, vol. 9: 288.
- ↑ Mohammad, M.K. et al. (2012), Acrolein cytotoxicity in hepatocytes involves endoplasmic reticulum stress, mitochondrial dysfunction and oxidative stress, Toxicol Appl Pharmacol, vol. 265, no. 1, pp. 73-82.
- ↑ Yamada T et al., (2013), A category approach to predicting the repeated-dose hepatotoxicity of allyl esters, Regulatory Toxicology and Pharmacology, vol. 65, no. 2, pp. 189–195.
- ↑ Basu, S. (2003), Carbon tetrachloride-induced lipid peroxidation: eicosanoid formation and their regulation by antioxidant nutrients, Toxicology,vol.189, no.1-2, pp. 113-127.
- ↑ Calabrese, E.J., L.A. Baldwin and H.M. Mehendale (1993), G2 subpopulation in rat liver induced into mitosis by low-level exposure to carbon tetrachloride: an adaptive response, Toxicol Appl Pharmacol, vol. 121. no. 1, pp. 1-7.
- ↑ Clawson, G.A. (1989), Mechanisms of carbon tetrachloride hepatotoxicity, Pathol Immunopathol Res, vol. 8, no. 2, pp.104-112.
- ↑ Knockaert, L. et al. (2012), Carbon tetrachloride-mediated lipid peroxidation induces early mitochondrial alterations in mouse liver, Lab Invest, vol. 92, no. 3, pp. 396-410.
- ↑ Lee Kwang-Jong et al. (2004), Induction of molecular chaperones in carbon tetrachloride-treated rat liver: implications in protection against liver damage, Cell Stress Chaperones, vol. 9, no. 1, pp. 58-68.
- ↑ Li, Xiaowei et al. (2014), NMR-based metabonomic and quantitative real-time PCR in the profiling of metabolic changes in carbon tetrachloride-induced rat liver injury, J Pharm Biomed Anal; vol. 89, pp.42-49.
- ↑ Manibusan, M.K., M. Odin and D.A. Eastmond (2007), Postulated carbon tetrachloride mode of action: a review, J Environ Sci Health C Environ Carcinog Ecotoxicol Rev, vol. 25, no. 3,pp. 185-209.
- ↑ Masuda, Y. (2006), [Learning toxicology from carbon tetrachloride-induced hepatotoxicity],Yakugaku Zasshi, vol. 126, no. 10, pp. 885-899.
- ↑ Nagano, K. et al. (2007), Inhalation carcinogenicity and chronic toxicity of carbon tetrachloride in rats and mice, Inhal Toxicol, vol 19, no. 13, pp. 1089-1103.
- ↑ Recknagel, R.O. (1976), Carbon tetrachloride hepatotoxicity, Pharmacol Rev, vol. 19, no. 2,pp.145-208.
- ↑ Weber, L.W., M. Boll and A. Stampfl (2003), Hepatotoxicity and mechanism of action of haloalkanes: carbon tetrachloride as a toxicological model, Crit Rev Toxicol, vol. 33,
no. 2, pp. 105-136.
- ↑ Bauman, J.N. et al. (2009), Can in vitro metabolism-dependent covalent binding data distinguish hepatotoxic from nonhepatotoxic drugs? An analysis using human
hepatocytes and liver S-9 fraction, Chem Res Toxicol, vol. 22, no. 2, pp. 332-340.
- ↑ Chen, Q. et al. (1990), The mechanism of cysteine conjugate cytotoxicity in renal epithelial cells. Covalent binding leads to thiol depletion and lipid peroxidation, J Biol Chem, vol. 265, no. 35, pp. 21603-21611.
- ↑ Dennehy, M.K. et al. (2006), Cytosolic and nuclear protein targets of thiol-reactive electrophiles, Chem Res Toxicol, vol. 19, no. 1, pp. 20-29.
- ↑ Shin, N.Y. et al. (2007), Protein targets of reactive electrophiles in human liver microsomes, Chem Res Toxicol, vol. 20, no. 6, pp. 859-867.